Organism: Mus musculus
Source: CORUM 5.0

Subunits:
- Lrrc4c
- Whrn

Complex: Lrrc4c-Whrn (long isoform 4) complex